Organism: Bos taurus
Type: enzyme
EC: 6.2.1.5, 6.2.1.-, 6.2.1.9
General function: Energy production and conversion
Specific function: ATP-specific succinyl-CoA synthetase functions in the citric acid cycle (TCA), coupling the hydrolysis of succinyl-CoA to the synthesis of ATP and thus represents the only step of substrate-level phosphorylation in the TCA. The beta subunit provides nucleotide specificity of the enzyme and binds the substrate succinate, while the binding sites for coenzyme A and phosphate are found in the alpha subunit.

Associated metabolites
Succinic acid; Succinyl-CoA

Pathways
Carbohydrate metabolism; Succinate from succinyl-CoA (ligase route): step 1/1; Tricarboxylic acid cycle

Protein: Succinyl-CoA ligase [ADP-forming] subunit beta, mitochondrial (gene SUCLA2, UniProt Q148D5, BMDBP00625)